Pathway figure: SREBP pathway under conditions of (a) cholesterol deficiency and (b) cholesterol excess
Paper: Retrospective on Cholesterol Homeostasis: The Central Role of Scap. Michael S. Brown, et al. Annu Rev Biochem. 2018 Jun 20;87:783-807. PMC5828883, F1

Caption: SREBP pathway under conditions of (a) cholesterol deficiency and (b) cholesterol excess. (a) When mammalian cells are deprived of cholesterol, Scap escorts SREBPs in COPII vesicles from the ER to the Golgi. Two Golgi proteases (S1P and S2P) then sequentially cleave SREBPs, releasing their active NH2-terminal bHLH transcription factor domains, which travel to the nucleus and activate genes involved in cholesterol synthesis and uptake. (b) When cholesterol levels rise, the sterol binds to Scap and triggers Scap’s binding to Insigs, which retain Scap in the ER. Transport of SREBPs to the Golgi and subsequent transcriptional activation of lipogenic genes are halted. Abbreviations: bHLH, basic-helix-loop-helix zipper; COPII, coat protein II; ER, endoplasmic reticulum; S1P, site-1 protease; S2P, site-2 protease; SRE, sterol regulatory element; SREBP, sterol regulatory element-binding protein.
